Ortholog: pyruvate, orthophosphate dikinase
KEGG ortholog K01006
Symbol: ppdK
EC: 2.7.9.1

[Reactions catalysed]
  ATP + Pyruvate + Orthophosphate <=> AMP + Phosphoenolpyruvate + Diphosphate (R00206)

[Pathways]
  Glycolysis / Gluconeogenesis (map00010)
  Pyruvate metabolism (map00620)
  Carbon fixation in photosynthetic organisms (map00710)
  Carbon fixation pathways in prokaryotes (map00720)
  Metabolic pathways (map01100)
  Biosynthesis of secondary metabolites (map01110)
  Microbial metabolism in diverse environments (map01120)
  Carbon metabolism (map01200)

[Modules]
  CAM (Crassulacean acid metabolism), light (M00169)
  C4-dicarboxylic acid cycle, NAD - malic enzyme type (M00171)
  C4-dicarboxylic acid cycle, NADP - malic enzyme type (M00172)
  Reductive citrate cycle (Arnon-Buchanan cycle) (M00173)

[Functional classification]
  Enzymes > 2. Transferases > 2.7  Transferring phosphorus-containing groups > 2.7.9  Phosphotransferases with paired acceptors > 2.7.9.1  pyruvate, phosphate dikinase

[Genes in model organisms]
  Arabidopsis thaliana (thale cress): PPDK
  Oryza sativa japonica (Japanese rice): CPDK2, cpdK
  Mycobacterium tuberculosis H37Rv: ppdK

[Cross-references]
  COG: COG0574
  GO: 0050242

[References]
  Imaizumi N et al. Characterization of the gene for pyruvate,orthophosphate dikinase from rice, a C3 plant, and a comparison of structure and expression between C3 and C4 genes for this protein. Plant Mol Biol 34:701-16 (1997) PMID:9278162
